26S Proteasome
Type: complex
Organism: Homo sapiens
Identifier: SIGNOR-C307
Members: PSMD11, PSMD12, PSMD14, PSMA7, PSMD3, PSMC3, PSMB1, PSMA1, PSMA2, PSMA3, PSMA4, PSMA5, PSMB4, PSMB6, PSMB5, PSMC2, PSMC4, PSMD8, PSMB3, PSMB2, PSMD7, PSMD4, SEM1, PSMA6, PSMC1, PSMC5, PSMC6, PSMD2, PSMD6, ADRM1, PSMB7, PSMD1, PSMD13

Targets:
26S Proteasome (complex) up-regulates Protein_degradation (phenotype) (indirect). PMID 29636472
26S Proteasome (complex) up-regulates the quantity of oligopeptide (small molecule) by cleavage. PMID 15571818
26S Proteasome (complex) down-regulates the quantity of Ubiquitinated-Viral_Protein (complex) by cleavage. PMID 15571818
26S Proteasome (complex) down-regulates the quantity of CTNNB1 by destabilization. PMID 9233789